Kinetic measurements of one enzymatic reaction
Bos taurus: monophenol monooxygenase (EC 1.14.18.1), S100B (P02638). Source: Catecholase activity associated with copper-S100B (PMID 12693934).
  - forward direction; tissue brain; cofactor Cu2+; rate law Michaelis-Menten; pH 7.2, 20 °C; concentration(unknown compound) 1.04e-05 M, kcat/Km(L-Noradrenaline) 0.0047 M^-1 s^-1, kcat 9.12e-08 s^-1, Km(L-Noradrenaline) 1.94e-05 M

Reaction: O2 + L-Noradrenaline <-> H2O2 + L-Noradrenalinequinone (SABIO-RK)